Curated chemical-gene interactions, Comparative Toxicogenomics Database
Organism: Mus musculus

Interactions in context:
- CCL2 protein affects the abundance of the compound (PMID 20361964)
- Quercetin inhibits the reaction [CCL2 protein affects the abundance of the compound] (PMID 20361964)
- CX3CR1 protein affects the abundance of the compound (PMID 20361964)
- Quercetin inhibits the reaction [CX3CR1 protein affects the abundance of the compound] (PMID 20361964)

Compound: A2-E (N-retinylidene-N-retinylethanolamine) (MeSH C112040)
